Pathway figure: Proposed model for miR-130a downregulation of HCV infection
Paper: Microrna-130a Downregulates HCV Replication through an atg5-Dependent Autophagy Pathway. Xiaoqiong Duan, et al. Cells. 2019 Apr;8(4):338. PMC6523735, F6
Candidate Homo sapiens genes, from OCR of the figure and alias matching: ATG5, PKLR, ATG12

Caption: Proposed model for miR-130a downregulation of HCV infection. miR-130a targets two genes, PKLR and ATG5, and subsequently two independent pathways to downregulate HCV replication. One is through targeting PKLR to regulate the pyruvate metabolic pathway, and the other is through targeting ATG5 to regulate autophagy to regulate host antiviral interferon-stimulated genes (ISGs) (red arrows indicate up- or downregulation).
